Metoclopramide
Mus musculus, Comparative Toxicogenomics Database, MeSH D008787

Metoclopramide binds to protein:
- Drd2 (PMID 9808703)

Metoclopramide results in increased expression of protein:
- Prl (PMID 16815880)

Metoclopramide results in increased secretion of protein:
- Prl (PMID 11786374)

Metoclopramide results in increased expression of mRNA:
- Prlr (PMID 19304288)

Metoclopramide results in increased expression of mRNA alternative form:
- Prlr (PMID 19304288)

Interactions in context:
- ABCB1A protein affects the susceptibility to Metoclopramide (PMID 15502009)
- ABCB1B protein affects the susceptibility to Metoclopramide (PMID 15502009)
- Metoclopramide inhibits the reaction [Cisplatin results in increased activity of CASP3 protein] (PMID 29027213)
- Metoclopramide inhibits the reaction [Etoposide results in increased activity of CASP3 protein] (PMID 29027213)
- Metoclopramide inhibits the reaction [Malathion results in increased activity of and results in increased cleavage of CASP3 protein] (PMID 29027213)
- Metoclopramide inhibits the reaction [Paclitaxel results in increased activity of CASP3 protein] (PMID 29027213)
- Metoclopramide inhibits the reaction [Paraoxon results in increased activity of and results in increased cleavage of CASP3 protein] (PMID 29027213)
- Metoclopramide inhibits the reaction [TNF protein results in increased activity of CASP3 protein] (PMID 29027213)
- Metoclopramide inhibits the reaction [Indomethacin results in increased expression of CXCL1 mRNA] (PMID 21691039)
- Metoclopramide inhibits the reaction [Indomethacin results in increased expression of CXCL2 mRNA] (PMID 21691039)
- [Metoclopramide co-treated with Estradiol] results in decreased expression of ESR1 protein (PMID 11786374)
- Metoclopramide inhibits the reaction [Indomethacin results in increased activity of MPO protein] (PMID 21691039)
- Metoclopramide inhibits the reaction [Indomethacin results in increased expression of NOS2 mRNA] (PMID 21691039)
- Metoclopramide inhibits the reaction [Malathion results in increased cleavage of PARP1 protein] (PMID 29027213)
- Metoclopramide inhibits the reaction [Paraoxon results in increased cleavage of PARP1 protein] (PMID 29027213)

Effects on cell and tissue processes:
- Metoclopramide inhibits the reaction [Malathion results in increased apoptotic process], in Skin, Fibroblasts, Cell Line (PMID 29027213)
- Metoclopramide inhibits the reaction [Paraoxon results in increased apoptotic process], in Skin, Fibroblasts, Cell Line (PMID 29027213)
- Metoclopramide inhibits the reaction [[9-cis-retinal results in increased cellular response to high light intensity] which results in increased cell death], in Photoreceptor Cells, Cell Line (PMID 24519941)
- Metoclopramide inhibits the reaction [Malathion results in increased cellular response to DNA damage stimulus], in Skin, Fibroblasts, Cell Line (PMID 29027213)
- Metoclopramide inhibits the reaction [Paraoxon results in increased cellular response to DNA damage stimulus], in Skin, Fibroblasts, Cell Line (PMID 29027213)
- Metoclopramide inhibits the reaction [Malathion affects regulation of mitochondrial membrane potential], in Skin, Fibroblasts, Cell Line, Mitochondrial Membranes (PMID 29027213)
- Metoclopramide inhibits the reaction [Paraoxon affects regulation of mitochondrial membrane potential], in Skin, Fibroblasts, Cell Line, Mitochondrial Membranes (PMID 29027213)
